Curated chemical-gene interactions, Comparative Toxicogenomics Database
Organism: Homo sapiens

The compound results in increased expression of mRNA:
- ASAH1, ASNS, DEPP1, FABP1, FNDC4, GDPD3, HPN, INHBE, LSS, NR0B2, NUPR1, PHYH, SERPINA3, WIPI1 (PMID 15342952)
- ACE2, TMPRSS2 (PMID 32808185)
- HMGCS1, SCD (PMID 16324787)

The compound results in decreased activity of protein:
- CYP2D6 (PMID 18359183)
- GSTP1 (PMID 15094841)
- SLC22A1 (PMID 31364238)
- SLC22A2 (PMID 28629854)
- SMPD1 (PMID 23770692)

The compound results in increased metabolism of protein:
- CYP1A2, CYP2D6, CYP3A4, CYP3A5 (PMID 18359012)

The compound results in decreased expression of mRNA:
- SLC2A3, TAGLN (PMID 15342952)
- AP1S1 (PMID 17175557)

The compound results in decreased expression of protein:
- CAT (PMID 1937386)

The compound binds to protein:
- HTR2C (PMID 18083778)

Interactions in context:
- [CYP1A2 protein co-treated with CYP2C9 protein co-treated with CYP3A4 protein co-treated with CYP2D6 protein co-treated with CYP2C19 protein] affects the susceptibility to the compound (PMID 23397584)
- CYP1A2 protein results in increased metabolism of the compound (PMID 27320963)
- CYP2B6 protein results in increased metabolism of the compound (PMID 27320963)
- CYP2C19 protein results in increased metabolism of the compound (PMID 27320963)
- CYP2D6 protein results in increased metabolism of the compound (PMID 16044105, 27320963)
- FMO3 protein results in increased metabolism of the compound (PMID 27320963)
- the compound inhibits the reaction [KCNH2 protein results in increased transport of Thallium] (PMID 19583963, 21158687)
- the compound inhibits the reaction [SLC22A1 protein results in increased import of 4-(4-(dimethylamino)styryl)-1-methylpyridinium iodide] (PMID 30189235)
- the compound inhibits the reaction [SLC22A2 protein results in increased import of 4-(4-(dimethylamino)styryl)-1-methylpyridinium iodide] (PMID 30189235)
- the compound inhibits the reaction [SLC22A2 protein results in increased import of Tetraethylammonium] (PMID 28629854)
- the compound inhibits the reaction [SLC22A2 protein results in increased uptake of 4-(4-dimethylaminostyryl)-1-methylpyridinium] (PMID 21599003)
- the compound inhibits the reaction [SLC22A2 protein results in increased uptake of Tetraethylammonium] (PMID 23770354)
- the compound inhibits the reaction [SLC22A6 protein results in increased uptake of p-Aminohippuric Acid] (PMID 21561794)
- the compound inhibits the reaction [SLC47A2 protein results in increased import of Tetraethylammonium] (PMID 28629854)
- the compound results in increased cleavage of and results in increased activity of SREBF1 protein (PMID 16324787)
- the compound results in increased cleavage of and results in increased activity of SREBF2 protein (PMID 16324787)
- the compound inhibits the reaction [TRH protein results in decreased expression of TSHB protein] (PMID 6455462)

Effects on cell and tissue processes:
- alpha-Tocopherol inhibits the reaction [the compound results in increased apoptotic process], in Fibroblasts, Cells, Cultured (PMID 19263520)
- [the compound co-treated with Paroxetine] results in increased apoptotic process, in A549 Cells (PMID 36460226)
- [the compound co-treated with Paroxetine] results in increased apoptotic process, in HT29 Cells (PMID 36460226)
- the compound results in increased apoptotic process, in Fibroblasts, Cells, Cultured (PMID 19263520)
- the compound results in decreased cardiac muscle cell contraction, in Induced Pluripotent Stem Cells, Myocytes, Cardiac (PMID 25538221)
- the compound results in increased cell death, in Colon, Cell Line, Tumor, HT29 Cells (PMID 16753142)
- 1-(2-(3-(4-methoxyphenyl)propoxy)-4-methoxyphenylethyl)-1H-imidazole inhibits the reaction [the compound affects cellular calcium ion homeostasis], in Bone and Bones, Cell Line, Tumor (PMID 29233021)
- [1-(6-((3-methoxyestra-1,3,5(10)-trien-17-yl)amino)hexyl)-1H-pyrrole-2,5-dione co-treated with Adenosine Triphosphate] inhibits the reaction [the compound affects cellular calcium ion homeostasis], in Bone and Bones, Cell Line, Tumor (PMID 29233021)
- the compound affects cellular calcium ion homeostasis, in Bone and Bones, Cell Line, Tumor (PMID 29233021)
- Econazole inhibits the reaction [the compound affects cellular calcium ion homeostasis], in Bone and Bones, Cell Line, Tumor (PMID 29233021)
- Nifedipine inhibits the reaction [the compound affects cellular calcium ion homeostasis], in Bone and Bones, Cell Line, Tumor (PMID 29233021)
- Tetradecanoylphorbol Acetate inhibits the reaction [the compound affects cellular calcium ion homeostasis], in Bone and Bones, Cell Line, Tumor (PMID 29233021)
- the compound results in decreased cellular metabolic process, in Bone and Bones, Cell Line, Tumor (PMID 29233021)
- the compound results in decreased cellular metabolic process, in A549 Cells (PMID 36460226)
- the compound results in decreased cellular metabolic process, in HT29 Cells (PMID 36460226)
- [Paroxetine co-treated with the compound] results in decreased cellular metabolic process, in A549 Cells (PMID 36460226)
- [Paroxetine co-treated with the compound] results in decreased cellular metabolic process, in HT29 Cells (PMID 36460226)
- the compound affects glutathione metabolic process, in A549 Cells (PMID 36460226)
- the compound affects glutathione metabolic process, in HT29 Cells (PMID 36460226)
- [the compound affects glutathione metabolic process] which results in decreased abundance of Glutathione, in A549 Cells (PMID 36460226)
- [the compound affects glutathione metabolic process] which results in decreased abundance of Glutathione, in HT29 Cells (PMID 36460226)
- [Paroxetine co-treated with the compound] affects glutathione metabolic process, in HT29 Cells (PMID 36460226)
- [Paroxetine co-treated with the compound] affects glutathione metabolic process, in A549 Cells (PMID 36460226)
- [[Paroxetine co-treated with the compound] affects glutathione metabolic process] which results in decreased abundance of Glutathione, in HT29 Cells (PMID 36460226)
- [[Paroxetine co-treated with the compound] affects glutathione metabolic process] which results in decreased abundance of Glutathione, in A549 Cells (PMID 36460226)
- [the compound co-treated with Paroxetine] results in increased lipid oxidation, in A549 Cells (PMID 36460226)
- [the compound co-treated with Paroxetine] results in increased lipid oxidation, in HT29 Cells (PMID 36460226)
- [[the compound co-treated with Paroxetine] results in increased lipid oxidation] which results in increased abundance of Malondialdehyde, in A549 Cells (PMID 36460226)
- [[the compound co-treated with Paroxetine] results in increased lipid oxidation] which results in increased abundance of Malondialdehyde, in HT29 Cells (PMID 36460226)
- the compound results in increased lipid oxidation, in A549 Cells (PMID 36460226)
- the compound results in increased lipid oxidation, in HT29 Cells (PMID 36460226)
- [the compound results in increased lipid oxidation] which results in increased abundance of Malondialdehyde, in A549 Cells (PMID 36460226)
- [the compound results in increased lipid oxidation] which results in increased abundance of Malondialdehyde, in HT29 Cells (PMID 36460226)
- the compound affects locomotion (PMID 11193231)
- alpha-Tocopherol inhibits the reaction [the compound results in increased membrane lipid catabolic process], in Fibroblasts, Cells, Cultured (PMID 19263520)
- the compound results in increased membrane lipid catabolic process, in Fibroblasts, Cells, Cultured (PMID 19263520)
- the compound results in increased negative regulation of cell population proliferation, in HEK293 Cells (PMID 29555536)
- CYP2C19 mRNA promotes the reaction [the compound results in increased negative regulation of cell population proliferation], in HEK293 Cells (PMID 29555536)
- the compound inhibits the reaction [ERCC6 protein affects the reaction [Tretinoin results in increased neuron differentiation]], in Neurons, Cell Line, Tumor (PMID 26972010)
- [the compound inhibits the reaction [ERCC6 protein affects the reaction [Tretinoin results in increased neuron differentiation]]] which results in increased phosphorylation of NTRK2 protein, in Neurons, Cell Line, Tumor (PMID 26972010)
- the compound affects positive regulation of cell death, in Hep G2 Cells (PMID 23397584)
- the compound affects reactive oxygen species metabolic process, in A549 Cells (PMID 36460226)
- the compound affects reactive oxygen species metabolic process, in HT29 Cells (PMID 36460226)
- [the compound affects reactive oxygen species metabolic process] which results in increased abundance of Reactive Oxygen Species, in A549 Cells (PMID 36460226)
- [the compound affects reactive oxygen species metabolic process] which results in increased abundance of Reactive Oxygen Species, in HT29 Cells (PMID 36460226)
- [the compound co-treated with Paroxetine] affects reactive oxygen species metabolic process, in A549 Cells (PMID 36460226)
- [the compound co-treated with Paroxetine] affects reactive oxygen species metabolic process, in HT29 Cells (PMID 36460226)
- [[the compound co-treated with Paroxetine] affects reactive oxygen species metabolic process] which results in increased abundance of Reactive Oxygen Species, in A549 Cells (PMID 36460226)
- [[the compound co-treated with Paroxetine] affects reactive oxygen species metabolic process] which results in increased abundance of Reactive Oxygen Species, in HT29 Cells (PMID 36460226)
- the compound affects regulation of cardiac muscle cell contraction, in Pluripotent Stem Cells, Myocytes, Cardiac (PMID 25237062)
- the compound results in increased regulation of heart rate, in Cardiovascular System (PMID 2050169, 2147517, 6452802)
- the compound results in increased regulation of heart rate, in Heart (PMID 3680604)
- the compound results in decreased regulation of mitochondrial membrane potential, in Fibroblasts, Cells, Cultured (PMID 19263520)
- the compound results in increased response to oxidative stress, in Fibroblasts, Cells, Cultured (PMID 19263520)

Compound: Amitriptyline (MeSH D000639)
